ATP6V1D: pathway-derived functional interactions
Reactome functional interaction network. Organism: Homo sapiens.

ATP6V1D is acted on by [activation] CASTOR1, CASTOR2, FLCN, FNIP1, FNIP2, SAMTOR, SESN1, SESN2.
ATP6V1D is functionally linked, without direction, to [activation, inhibition] DEPDC5, ITFG2, KICS2, KPTN, MIOS, NPRL2, NPRL3, SEC13, SEH1L, SZT2, WDR24, WDR59.
ATP6V1D is functionally linked, without direction, to [same complex, shared input] ATP6AP1, MLST8, MTOR, RHEB, RPTOR, SLC38A9.
ATP6V1D is functionally linked, without direction, to [same complex] ATP6V0A1, ATP6V0A2, ATP6V0A4, ATP6V0B, ATP6V0C, ATP6V0D1, ATP6V0D2, ATP6V0E1, ATP6V0E2, ATP6V1A, ATP6V1B1, ATP6V1B2, ATP6V1C1, ATP6V1C2, ATP6V1E1, ATP6V1E2, ATP6V1F, ATP6V1G1, ATP6V1G2, ATP6V1G3, ATP6V1H, LAMTOR1, LAMTOR2, LAMTOR3, LAMTOR4, LAMTOR5, RRAGA, RRAGB, RRAGC, RRAGD, TCIRG1.
ATP6V1D is inhibited by (-) [inhibition] SH3BP4.